Immune Oncology Model (SBML model, repository popellab/SPQSP_PDAC) (part 3 of 5)

144. Reaction_144: CD80m [syn_CD8_C1] + CD80m [syn_CD8_C1] <=> CD80 [syn_CD8_C1]
   rate = (mw987dd5ad_d7b6_4b54_8a00_c55cd10d4344 * mwfac9576d_ab3a_4627_ad55_23235bf67a6f * mwfac9576d_ab3a_4627_ad55_23235bf67a6f - mw0a61c161_4fc0_40d9_87a3_64f24163f758 * mw68475ce7_f37f_4f45_93c4_bae835723bc7) * mwe6e39a18_f4cc_4edc_a26a_7db29936877e
   self-association and dissociation of CD80 monomers in synapse
145. Reaction_145: CD80m [syn_CD8_C1] + PDL1 [syn_CD8_C1] <=> PDL1_CD80 [syn_CD8_C1]
   rate = (mwa3170aec_3b8a_468a_8074_0d5c0b637273 * mwfac9576d_ab3a_4627_ad55_23235bf67a6f * mw8bef91e7_9a71_419e_acc3_bd1bec64ee58 - mw6442f08d_498c_416a_b743_26c51bb7f544 * mw8888796d_0661_4569_a981_387dde4e4391) * mwe6e39a18_f4cc_4edc_a26a_7db29936877e
   binding and unbinding of CD80 and PDL1 in synapse
146. Reaction_146: PDL1_CD80 [syn_CD8_C1] + CD28 [syn_CD8_C1] <=> PDL1_CD80_CD28 [syn_CD8_C1]
   rate = (mw870d579f_eb01_4d4f_b56e_0167632aca29 * mw8888796d_0661_4569_a981_387dde4e4391 * mwdb1a7ebf_aaec_4440_ba09_272192d00b39 - mw5607b2e3_6703_4fc3_8862_45435bcac82d * mwcbcce2ab_7301_45ff_914b_7d12a26b33d5) * mwe6e39a18_f4cc_4edc_a26a_7db29936877e
   binding and unbinding of PDL1-CD80 and CD28 in synapse
147. Reaction_147: PDL1_CD80 [syn_CD8_C1] + CTLA4 [syn_CD8_C1] <=> PDL1_CD80_CTLA4 [syn_CD8_C1]
   rate = (2 * mw5959b15f_0c06_4ec4_9045_ca73bdde6a89 * mw8888796d_0661_4569_a981_387dde4e4391 * mw8db37a24_a197_42f0_ab4b_84b33047bcb5 - mwfb2923d1_e19f_4c41_a0eb_f9ad536091da * mw14fbc91c_c207_42c1_834b_c68451115998) * mwe6e39a18_f4cc_4edc_a26a_7db29936877e
   binding and unbinding of PDL1-CD80 and CTLA4 in synapse
148. Reaction_148: TPDL1 [syn_CD8_C1] <=> TPDL1_aPDL1 [syn_CD8_C1]
   rate = (2 * mw49a0fc00_d5d8_4e5d_9a1b_b1694d3bccc8 * mwd9588e63_e035_4341_90dc_7cc0c7ca78a8 * mwc73fa5e3_57b2_447f_8a94_99826a3f1f92 / mwa263d130_dc4b_44c6_abb5_4ebe776dc380 - mwc1f6c1ce_165e_4391_9b73_d47e664e1475 * mwa2f37ef5_8069_45a4_812f_316487d06014) * mwe6e39a18_f4cc_4edc_a26a_7db29936877e
   binding and unbinding of PDL1 to aPDL1 on C1 surface in synapse
149. Reaction_149: TPDL1_aPDL1 [syn_CD8_C1] + TPDL1 [syn_CD8_C1] <=> TPDL1_aPDL1_TPDL1 [syn_CD8_C1]
   rate = (mw345e7806_446f_4894_89cc_8dcb30b4bfdd * mw49a0fc00_d5d8_4e5d_9a1b_b1694d3bccc8 * mwd9588e63_e035_4341_90dc_7cc0c7ca78a8 * mwa2f37ef5_8069_45a4_812f_316487d06014 - 2 * mwc1f6c1ce_165e_4391_9b73_d47e664e1475 * mwb643f0d6_1e22_47a4_a406_405990ab0005) * mwe6e39a18_f4cc_4edc_a26a_7db29936877e
   binding and unbinding of PDL1 to PDL1-aPDL1 on C1 surface in synapse
150. Reaction_150: (nothing) => PDL1 [syn_CD8_APC]
   rate = mwb6491ea8_0dde_443e_a76f_5741ef6dcec4 * mwbfc7d051_f5fa_4ae7_8aac_e3389f5ec99d / (mwbfc7d051_f5fa_4ae7_8aac_e3389f5ec99d + mwa0c0c057_f366_4f99_b8ca_cbde43cfd6a7) * (1 - mw0ffb3e48_d3bf_4294_aac5_d3bd8964d06f / (mw4ad9c28e_c19c_45ce_b888_1add5c11229d * mwed5f33d4_0f8b_453c_ab23_049be3d6dd3b / mw12a67de7_31c2_4bd7_97f7_5742b369bcf4))
   Translocation of PDL1 between cell surface and cytoplasm
151. Reaction_151: (nothing) => PDL2 [syn_CD8_APC]
   rate = mwb6491ea8_0dde_443e_a76f_5741ef6dcec4 * mwdc76374d_48ce_4e9c_9172_8e3abe856538 * mwbfc7d051_f5fa_4ae7_8aac_e3389f5ec99d / (mwbfc7d051_f5fa_4ae7_8aac_e3389f5ec99d + mwa0c0c057_f366_4f99_b8ca_cbde43cfd6a7) * (1 - mw54cb5598_e583_443d_b8b9_d91c58f11ff2 / (mw4ad9c28e_c19c_45ce_b888_1add5c11229d * mwed5f33d4_0f8b_453c_ab23_049be3d6dd3b / mw12a67de7_31c2_4bd7_97f7_5742b369bcf4 * mwdc76374d_48ce_4e9c_9172_8e3abe856538))
   Translocation of PDL2 between cell surface and cytoplasm
152. Reaction_152: (nothing) => PDL1 [syn_CD8_APC]
   rate = mwb5e72562_c08c_4a1a_a13d_3632a6cf2647 * (mw4ad9c28e_c19c_45ce_b888_1add5c11229d / mw12a67de7_31c2_4bd7_97f7_5742b369bcf4 - mw0ffb3e48_d3bf_4294_aac5_d3bd8964d06f) * mw99b1ce6c_6c58_4c54_940f_0d2cec7d4ae4
   Translocation of PDL1 between cell surface and cytoplasm
153. Reaction_153: (nothing) => PDL2 [syn_CD8_APC]
   rate = mwb5e72562_c08c_4a1a_a13d_3632a6cf2647 * (mw4ad9c28e_c19c_45ce_b888_1add5c11229d / mw12a67de7_31c2_4bd7_97f7_5742b369bcf4 * mwdc76374d_48ce_4e9c_9172_8e3abe856538 - mw54cb5598_e583_443d_b8b9_d91c58f11ff2) * mw99b1ce6c_6c58_4c54_940f_0d2cec7d4ae4
   Translocation of PDL2 between cell surface and cytoplasm
154. Reaction_154: PD1 [syn_CD8_APC] + PDL1 [syn_CD8_APC] <=> PD1_PDL1 [syn_CD8_APC]
   rate = (mw629117cb_e608_44be_bd81_06c41f54f875 * mw1dfa5df6_443a_4f5b_b23e_4b809dbeb4d4 * mw2ea13c9a_43be_4345_8d57_49365abfd8b8 - mwf79b6a0a_a7c6_41cd_90bb_795a8825c71b * mwb4812a67_08fb_4dbd_80b2_f5be0fec9e21) * mw99b1ce6c_6c58_4c54_940f_0d2cec7d4ae4
   binding and unbinding of PD1 PDL1 in synapse
155. Reaction_155: PD1 [syn_CD8_APC] + PDL2 [syn_CD8_APC] <=> PD1_PDL2 [syn_CD8_APC]
   rate = (mw392397e3_489c_4226_9511_33ee6a76c058 * mw1dfa5df6_443a_4f5b_b23e_4b809dbeb4d4 * mw4cd14ddd_a998_4be1_b509_80ab75b14add - mw8f472aa8_8b77_403d_a6d1_596598fdab49 * mwa98c720f_5986_4e29_99cb_a8f14bdf6b43) * mw99b1ce6c_6c58_4c54_940f_0d2cec7d4ae4
   binding and unbinding of PD1 PDL2 in synapse
156. Reaction_156: PD1 [syn_CD8_APC] <=> PD1_aPD1 [syn_CD8_APC]
   rate = (2 * mwa9ceb116_6de7_47e9_b125_fe7911922600 * mw1dfa5df6_443a_4f5b_b23e_4b809dbeb4d4 * mw6ec449a0_4ac5_4cad_8603_30bd093b3d6e / mw32ce9a94_75b1_427d_8527_93d1b71f91dc - mwce487545_3747_4eef_947c_0f287f2f772f * mw80a69505_fea6_47c1_b9cb_d713706df052) * mw99b1ce6c_6c58_4c54_940f_0d2cec7d4ae4
   binding and unbinding of PD1 to aPD1 on CD8 surface in synapse
157. Reaction_157: PD1_aPD1 [syn_CD8_APC] + PD1 [syn_CD8_APC] <=> PD1_aPD1_PD1 [syn_CD8_APC]
   rate = (mw1be2d98d_75f4_4ae6_949a_ccd351f3daae * mwa9ceb116_6de7_47e9_b125_fe7911922600 * mw1dfa5df6_443a_4f5b_b23e_4b809dbeb4d4 * mw80a69505_fea6_47c1_b9cb_d713706df052 - 2 * mwce487545_3747_4eef_947c_0f287f2f772f * mwb223214c_cc6e_4a75_b80d_7801b77a9b94) * mw99b1ce6c_6c58_4c54_940f_0d2cec7d4ae4
   binding and unbinding of PD1 to PD1-aPD1 on CD8 surface in synapse
158. Reaction_158: PDL1 [syn_CD8_APC] <=> PDL1_aPDL1 [syn_CD8_APC]
   rate = (2 * mw49a0fc00_d5d8_4e5d_9a1b_b1694d3bccc8 * mw2ea13c9a_43be_4345_8d57_49365abfd8b8 * mwc69c6948_931b_43c8_bb3b_aac459ca1cb5 / mwfffc490f_d01a_4a34_98ea_db7ace9d7ff8 - mwc1f6c1ce_165e_4391_9b73_d47e664e1475 * mw6df0a8f8_65fb_43c8_982b_6aa45fba7e20) * mw99b1ce6c_6c58_4c54_940f_0d2cec7d4ae4
   binding and unbinding of PDL1 to aPDL1 on APC surface in synapse
159. Reaction_159: PDL1_aPDL1 [syn_CD8_APC] + PDL1 [syn_CD8_APC] <=> PDL1_aPDL1_PDL1 [syn_CD8_APC]
   rate = (mw345e7806_446f_4894_89cc_8dcb30b4bfdd * mw49a0fc00_d5d8_4e5d_9a1b_b1694d3bccc8 * mw2ea13c9a_43be_4345_8d57_49365abfd8b8 * mw6df0a8f8_65fb_43c8_982b_6aa45fba7e20 - 2 * mwc1f6c1ce_165e_4391_9b73_d47e664e1475 * mw2638470e_1fc6_4186_8b19_22f3e1001d09) * mw99b1ce6c_6c58_4c54_940f_0d2cec7d4ae4
   binding and unbinding of PDL1 to PDL1-aPDL1 on APC surface in synapse
160. Reaction_160: CD28 [syn_CD8_APC] + CD80 [syn_CD8_APC] <=> CD28_CD80 [syn_CD8_APC]
   rate = (2 * mw870d579f_eb01_4d4f_b56e_0167632aca29 * mwfec975dd_133c_46e2_98f0_eb8a03cc696c * mw4c659ea5_1579_48d4_b550_a4dbc5f28100 - mw5607b2e3_6703_4fc3_8862_45435bcac82d * mwd05e95f9_d491_48f4_bdf2_616878e16e58) * mw99b1ce6c_6c58_4c54_940f_0d2cec7d4ae4
   binding and unbinding of CD28 and CD80 in synapse
161. Reaction_161: CD28_CD80 [syn_CD8_APC] + CD28 [syn_CD8_APC] <=> CD28_CD80_CD28 [syn_CD8_APC]
   rate = (mw870d579f_eb01_4d4f_b56e_0167632aca29 * mwfec975dd_133c_46e2_98f0_eb8a03cc696c * mwd05e95f9_d491_48f4_bdf2_616878e16e58 - 2 * mw5607b2e3_6703_4fc3_8862_45435bcac82d * mw280af92a_a0ec_4635_9c69_3a436c964244) * mw99b1ce6c_6c58_4c54_940f_0d2cec7d4ae4
   binding and unbinding of CD28-CD80 and CD28 in synapse
162. Reaction_162: CD28 [syn_CD8_APC] + CD86 [syn_CD8_APC] <=> CD28_CD86 [syn_CD8_APC]
   rate = (mwece7a370_fdeb_4ced_ac5f_6f30157b3e6b * mwfec975dd_133c_46e2_98f0_eb8a03cc696c * mwd17b4e6b_f93f_42b7_9c46_af00606b69e4 - mw1dad0762_1afe_407c_9e42_06d5725798fe * mwf18390dc_9c8f_43a0_b348_f2e16d44af85) * mw99b1ce6c_6c58_4c54_940f_0d2cec7d4ae4
   binding and unbinding of CD28 and CD86 in synapse
163. Reaction_163: CTLA4 [syn_CD8_APC] + CD80 [syn_CD8_APC] <=> CD80_CTLA4 [syn_CD8_APC]
   rate = (4 * mw5959b15f_0c06_4ec4_9045_ca73bdde6a89 * mwb6482678_2cc2_434a_bb26_08b81531d2ba * mw4c659ea5_1579_48d4_b550_a4dbc5f28100 - mwfb2923d1_e19f_4c41_a0eb_f9ad536091da * mw825c5d9e_226b_4cf6_ab15_2265f7324147) * mw99b1ce6c_6c58_4c54_940f_0d2cec7d4ae4
   binding and unbinding of CTLA4 and CD80 in synapse
164. Reaction_164: CTLA4 [syn_CD8_APC] + CD80_CTLA4 [syn_CD8_APC] <=> CTLA4_CD80_CTLA4 [syn_CD8_APC]
   rate = (2 * mw5959b15f_0c06_4ec4_9045_ca73bdde6a89 * mwb6482678_2cc2_434a_bb26_08b81531d2ba * mw825c5d9e_226b_4cf6_ab15_2265f7324147 - 2 * mwfb2923d1_e19f_4c41_a0eb_f9ad536091da * mw87026ee1_4f0a_4913_b3f8_32975cc4df5c) * mw99b1ce6c_6c58_4c54_940f_0d2cec7d4ae4
   binding and unbinding of CTLA4 and CD80-CTLA4 in synapse
165. Reaction_165: CD80 [syn_CD8_APC] + CTLA4_CD80_CTLA4 [syn_CD8_APC] <=> CD80_CTLA4_CD80_CTLA4 [syn_CD8_APC]
   rate = (4 * mw5959b15f_0c06_4ec4_9045_ca73bdde6a89 * mw4c659ea5_1579_48d4_b550_a4dbc5f28100 * mw87026ee1_4f0a_4913_b3f8_32975cc4df5c - mwfb2923d1_e19f_4c41_a0eb_f9ad536091da * mw7f107e20_fc1e_46ed_af92_9a0ab9f16400) * mw99b1ce6c_6c58_4c54_940f_0d2cec7d4ae4
   binding and unbinding of CD80 and CTLA4-CD80-CTLA4 in synapse
166. Reaction_166: CD80_CTLA4 [syn_CD8_APC] + CD80 [syn_CD8_APC] <=> CD80_CTLA4_CD80 [syn_CD8_APC]
   rate = (2 * mw5959b15f_0c06_4ec4_9045_ca73bdde6a89 * mw825c5d9e_226b_4cf6_ab15_2265f7324147 * mw4c659ea5_1579_48d4_b550_a4dbc5f28100 - 2 * mwfb2923d1_e19f_4c41_a0eb_f9ad536091da * mwbf80c0be_048c_4061_8cec_cc4bafd326b0) * mw99b1ce6c_6c58_4c54_940f_0d2cec7d4ae4
   binding and unbinding of CD80-CTLA4 and CD80 in synapse
167. Reaction_167: CTLA4 [syn_CD8_APC] + CD80_CTLA4_CD80 [syn_CD8_APC] <=> CD80_CTLA4_CD80_CTLA4 [syn_CD8_APC]
   rate = (4 * mw5959b15f_0c06_4ec4_9045_ca73bdde6a89 * mwb6482678_2cc2_434a_bb26_08b81531d2ba * mwbf80c0be_048c_4061_8cec_cc4bafd326b0 - mwfb2923d1_e19f_4c41_a0eb_f9ad536091da * mw7f107e20_fc1e_46ed_af92_9a0ab9f16400) * mw99b1ce6c_6c58_4c54_940f_0d2cec7d4ae4
   binding and unbinding of CTLA4 and CD80-CTLA4-CD80 in synapse
168. Reaction_168: CTLA4 [syn_CD8_APC] + CD86 [syn_CD8_APC] <=> CD86_CTLA4 [syn_CD8_APC]
   rate = (2 * mwcc1e4773_34c3_46d3_8fc7_8c5b2f486b88 * mwb6482678_2cc2_434a_bb26_08b81531d2ba * mwd17b4e6b_f93f_42b7_9c46_af00606b69e4 - mw47531365_3c8a_4a27_a2c2_324ab6356ea4 * mw9ba35bf7_9d21_4302_ad20_9a11b7b21b28) * mw99b1ce6c_6c58_4c54_940f_0d2cec7d4ae4
   binding and unbinding of CTLA4 and CD86 in synapse
169. Reaction_169: CD86_CTLA4 [syn_CD8_APC] + CD86 [syn_CD8_APC] <=> CD86_CTLA4_CD86 [syn_CD8_APC]
   rate = (mwcc1e4773_34c3_46d3_8fc7_8c5b2f486b88 * mw9ba35bf7_9d21_4302_ad20_9a11b7b21b28 * mwd17b4e6b_f93f_42b7_9c46_af00606b69e4 - 2 * mw47531365_3c8a_4a27_a2c2_324ab6356ea4 * mw22c92b73_0637_4a25_a242_0f801fcb7ac2) * mw99b1ce6c_6c58_4c54_940f_0d2cec7d4ae4
   binding and unbinding of CD86-CTLA4 and CD86 in synapse
170. Reaction_170: CTLA4 [syn_CD8_APC] <=> CTLA4_aCTLA4 [syn_CD8_APC]
   rate = (4 * mw4fcb4ba9_e39a_4ac6_b6cb_274208b57afb * mwb6482678_2cc2_434a_bb26_08b81531d2ba * mw910c06d5_9b29_4a68_961b_f42b7623bb51 / mw0f69a749_d283_4098_b354_7066b873a049 - mwbae117bd_97e8_4b0b_8836_99c99ee9991a * mw93af4a1a_89f5_43dd_9903_a5d07b17031a) * mw99b1ce6c_6c58_4c54_940f_0d2cec7d4ae4
   binding and unbinding of CTLA4 to aCTLA4 on CD8 surface in synapse
171. Reaction_171: CTLA4_aCTLA4 [syn_CD8_APC] + CTLA4 [syn_CD8_APC] <=> CTLA4_aCTLA4_CTLA4 [syn_CD8_APC]
   rate = (2 * mw384bb85b_e214_4f44_9bfe_6863c6fe235b * mw4fcb4ba9_e39a_4ac6_b6cb_274208b57afb * mwb6482678_2cc2_434a_bb26_08b81531d2ba * mw93af4a1a_89f5_43dd_9903_a5d07b17031a - 2 * mwbae117bd_97e8_4b0b_8836_99c99ee9991a * mw744b17f0_e28c_4081_adde_810e22c61e1b) * mw99b1ce6c_6c58_4c54_940f_0d2cec7d4ae4
   binding and unbinding of CTLA4 to aCTLA4 on CD8 surface in synapse
172. Reaction_172: CD80m [syn_CD8_APC] + CD80m [syn_CD8_APC] <=> CD80 [syn_CD8_APC]
   rate = (mw987dd5ad_d7b6_4b54_8a00_c55cd10d4344 * mw7c0c43b9_96ee_4949_9e76_7b7ac2338749 * mw7c0c43b9_96ee_4949_9e76_7b7ac2338749 - mw0a61c161_4fc0_40d9_87a3_64f24163f758 * mw4c659ea5_1579_48d4_b550_a4dbc5f28100) * mw99b1ce6c_6c58_4c54_940f_0d2cec7d4ae4
   self-association and dissociation of CD80 monomers in synapse
173. Reaction_173: CD80m [syn_CD8_APC] + PDL1 [syn_CD8_APC] <=> PDL1_CD80 [syn_CD8_APC]
   rate = (mwa3170aec_3b8a_468a_8074_0d5c0b637273 * mw7c0c43b9_96ee_4949_9e76_7b7ac2338749 * mw2ea13c9a_43be_4345_8d57_49365abfd8b8 - mw6442f08d_498c_416a_b743_26c51bb7f544 * mw137765dd_efb6_4a67_95e6_5718a981316e) * mw99b1ce6c_6c58_4c54_940f_0d2cec7d4ae4
   binding and unbinding of CD80 and PDL1 in synapse
174. Reaction_174: PDL1_CD80 [syn_CD8_APC] + CD28 [syn_CD8_APC] <=> PDL1_CD80_CD28 [syn_CD8_APC]
   rate = (mw870d579f_eb01_4d4f_b56e_0167632aca29 * mw137765dd_efb6_4a67_95e6_5718a981316e * mwfec975dd_133c_46e2_98f0_eb8a03cc696c - mw5607b2e3_6703_4fc3_8862_45435bcac82d * mwf47b7e6e_7350_4627_9149_6a955b4cbf14) * mw99b1ce6c_6c58_4c54_940f_0d2cec7d4ae4
   binding and unbinding of PDL1-CD80 and CD28 in synapse
175. Reaction_175: PDL1_CD80 [syn_CD8_APC] + CTLA4 [syn_CD8_APC] <=> PDL1_CD80_CTLA4 [syn_CD8_APC]
   rate = (2 * mw5959b15f_0c06_4ec4_9045_ca73bdde6a89 * mw137765dd_efb6_4a67_95e6_5718a981316e * mwb6482678_2cc2_434a_bb26_08b81531d2ba - mwfb2923d1_e19f_4c41_a0eb_f9ad536091da * mw6bba406f_d254_4d89_9d99_d407db62dcd1) * mw99b1ce6c_6c58_4c54_940f_0d2cec7d4ae4
   binding and unbinding of PDL1-CD80 and CTLA4 in synapse
176. Reaction_176: TPDL1 [syn_CD8_APC] <=> TPDL1_aPDL1 [syn_CD8_APC]
   rate = (2 * mw49a0fc00_d5d8_4e5d_9a1b_b1694d3bccc8 * mwaad326be_813e_457d_99b1_31716ad872db * mwc69c6948_931b_43c8_bb3b_aac459ca1cb5 / mwfffc490f_d01a_4a34_98ea_db7ace9d7ff8 - mwc1f6c1ce_165e_4391_9b73_d47e664e1475 * mw0df8c55e_39d0_4ee2_a8a3_eff127fee7c7) * mw99b1ce6c_6c58_4c54_940f_0d2cec7d4ae4
   binding and unbinding of PDL1 to aPDL1 on APC surface in synapse
177. Reaction_177: TPDL1_aPDL1 [syn_CD8_APC] + TPDL1 [syn_CD8_APC] <=> TPDL1_aPDL1_TPDL1 [syn_CD8_APC]
   rate = (mw345e7806_446f_4894_89cc_8dcb30b4bfdd * mw49a0fc00_d5d8_4e5d_9a1b_b1694d3bccc8 * mwaad326be_813e_457d_99b1_31716ad872db * mw0df8c55e_39d0_4ee2_a8a3_eff127fee7c7 - 2 * mwc1f6c1ce_165e_4391_9b73_d47e664e1475 * mw07a647c5_b335_40b1_9313_aba1fbfa586c) * mw99b1ce6c_6c58_4c54_940f_0d2cec7d4ae4
   binding and unbinding of PDL1 to PDL1-aPDL1 on APC surface in synapse
178. Reaction_178: nCD4 [V_LN] => (nothing)
   rate = mwc7980855_c475_4c43_958c_32fb1d585139 * mwf66d2927_a502_4ae4_adfe_2e45b84d1ac5 * mw2e3d567d_6057_4c71_9e63_964d94292b9c * mw9617a598_ca2d_47b2_83f6_fad61b4d6e68
   Naive CD4 activation to Th (antigen-dependent)
179. Reaction_179: (nothing) => aTh [V_LN]
   rate = mwc7980855_c475_4c43_958c_32fb1d585139 * mwf66d2927_a502_4ae4_adfe_2e45b84d1ac5 * mw2e3d567d_6057_4c71_9e63_964d94292b9c * mw9617a598_ca2d_47b2_83f6_fad61b4d6e68 * mwc3a88945_5041_4c91_8187_5b45618bb397
   Naive CD4 activation to Th (antigen-dependent, clonal expansion)
180. Reaction_180: aTh [V_LN] => (nothing)
   rate = mw052dac3a_875c_4702_a0c6_67043ab8026c / mwe047f97d_3ea7_4906_b528_bb217caa19f1 * mw6819dc11_6e38_469f_aeb3_b8eeff1c748d
   aTh cell proliferation
181. Reaction_181: (nothing) => Th [V_LN]
   rate = mw052dac3a_875c_4702_a0c6_67043ab8026c / mwe047f97d_3ea7_4906_b528_bb217caa19f1 * 2^mwe047f97d_3ea7_4906_b528_bb217caa19f1 * mw6819dc11_6e38_469f_aeb3_b8eeff1c748d
   aTh cell proliferation
182. Reaction_182: Th [V_T] => Treg [V_T]
   rate = mw513d6148_6b7d_47a5_8214_ae8cd6478d58 * mw3ff3f3a5_6a5f_4eba_b35f_3ed976679544 * mw9709a0e7_4655_45db_a96f_045e87a8ea5d * mw1ca034a8_cfc3_495d_b41a_39b3ac4daed3
   Differentiation between Treg and Th Cells
183. Reaction_183: Th [V_C] => (nothing)
   rate = mwd7e6e920_5829_4763_802d_4ec8112b90c6 * mw57dbc776_0c2a_4961_9cbd_d87edb860c88
   T cell death in the central compartment
184. Reaction_184: Th [V_P] => (nothing)
   rate = mwd7e6e920_5829_4763_802d_4ec8112b90c6 * mwfdbbad69_c4ae_4b9a_8098_3d01b757aee0
   T cell death in the peripheral compartment
185. Reaction_185: Th [V_LN] => (nothing)
   rate = mwd7e6e920_5829_4763_802d_4ec8112b90c6 * mwf276b8ef_afef_44eb_8b8b_45d213f78b8a
   T cell death in the lymph node compartment
186. Reaction_186: Th [V_T] => Th_exh [V_T]
   rate = mwd7e6e920_5829_4763_802d_4ec8112b90c6 * mw3ff3f3a5_6a5f_4eba_b35f_3ed976679544
   T cell death in the tumor compartment
187. Reaction_187: Th [V_T] => Th_exh [V_T]
   rate = mw93dbcabd_4337_463b_827c_8443c9095413 * mw3ff3f3a5_6a5f_4eba_b35f_3ed976679544 * mw5406a964_9b34_4425_9478_1d839f091548 / (mwc32fa7e7_85c8_4a5b_b642_bae234fef46b^2 + mw5406a964_9b34_4425_9478_1d839f091548)
   T cell clearance upon antigen clearance
188. Reaction_188: Th [V_C] => Th [V_P]
   rate = mw98cfb79d_52ad_45f9_944a_6a9423eb1f80 * mw57dbc776_0c2a_4961_9cbd_d87edb860c88
   T cell transport into the peripheral compartment
189. Reaction_189: Th [V_P] => Th [V_C]
   rate = mw1622e3e5_f0e5_4111_8b91_ce0b27adcbf3 * mwfdbbad69_c4ae_4b9a_8098_3d01b757aee0
   T cell transport out of the peripheral compartment
190. Reaction_190: Th [V_C] => Th [V_T]
   rate = mw5813ed5a_45c0_4fbc_a69d_9af2aee12ca3 * mwf09ac71b_d714_4cd1_99aa_defabb610f96 * mw57dbc776_0c2a_4961_9cbd_d87edb860c88 * mwc32fa7e7_85c8_4a5b_b642_bae234fef46b^2 / (mwc32fa7e7_85c8_4a5b_b642_bae234fef46b^2 + mw5406a964_9b34_4425_9478_1d839f091548) * (1 - mw75a0f758_1cda_417d_8fae_856e80215c8a)
   T cell transport into the tumor compartment (reduced by CXCL12-mediated exclusion)
191. Reaction_191: Th [V_LN] => Th [V_C]
   rate = mw2da4fa4a_287b_42e0_844a_758208c86488 * mwf276b8ef_afef_44eb_8b8b_45d213f78b8a
   T cell transport out of the lymph node compartment
192. Reaction_192: (nothing) => Th [V_T]
   rate = mw8b9a7e2a_8e24_4206_aca7_a0b1168bdae8 * mw3ff3f3a5_6a5f_4eba_b35f_3ed976679544 * (1 - mw3ff3f3a5_6a5f_4eba_b35f_3ed976679544 / (mw7ca35516_6e50_4b10_82d8_3e980375df90 * mwf09ac71b_d714_4cd1_99aa_defabb610f96 + mwa6ff7bf1_a341_4d0e_a749_c109c17a6db6))
   Tumor-local Th proliferation with density-limited carrying capacity
193. Reaction_193: (nothing) => IL2 [V_LN]
   rate = mw92b65a66_647f_4f15_bbf0_3bd3227d5604 * mw587c7083_ade5_402b_b13b_82c5aef6b3bc
   IL2 secretion from activated CD8 T cells (clone-specific, TCR-triggered)
194. Reaction_194: (nothing) => IL2 [V_LN]
   rate = mw92b65a66_647f_4f15_bbf0_3bd3227d5604 * mw6819dc11_6e38_469f_aeb3_b8eeff1c748d
   IL2 secretion from activated Th cells (clone-specific, TCR-triggered)
195. Reaction_195: (nothing) => IFNg [V_T]
   rate = mwec0d9115_ad79_4bdf_bd90_ec2c0011001e * mw37e33fd6_30d4_4da0_89bf_4e21e5dc1eed
   IFNg secretion from CD8 T cells in tumor (clone-specific effectors)
196. Reaction_196: (nothing) => IFNg [V_T]
   rate = mw51e0d0b8_0276_4527_8744_6cd811d5234f * mw3ff3f3a5_6a5f_4eba_b35f_3ed976679544
   IFNg secretion from Th cells in tumor (clone-specific effectors)
197. Reaction_197: IL2 [V_LN] => (nothing)
   rate = mwe405203b_95aa_4800_9f51_d75cee07f3a5 * mwa3988d94_7f82_404f_9b37_67ed1c7c5e29 * mw15712813_c805_40cd_a9a3_0879fc4e5b6c
   IL2 degradation
198. Reaction_198: IL2 [V_LN] => (nothing)
   rate = mw7d4ed110_ee79_47e3_be54_411972c2bf1c * mwa6886c46_844c_4518_bc7a_9c178076570a * mw3c355e08_7a5e_4f44_ab69_2bec6ec17b62 * mwa3988d94_7f82_404f_9b37_67ed1c7c5e29 / (mw5596f303_6e71_4c02_bd71_35550abd3f04 + mwa3988d94_7f82_404f_9b37_67ed1c7c5e29)
   IL2 consumption by CD8 T cells
199. Reaction_199: IL2 [V_LN] => (nothing)
   rate = mw9bf8f197_70fb_45ce_a1a3_2437ddc43e89 * mwa6886c46_844c_4518_bc7a_9c178076570a * mwf67016fa_a32f_4af6_993b_539e080990fa * mwa3988d94_7f82_404f_9b37_67ed1c7c5e29 / (mw9e6e3f6e_4722_47a1_8314_b97bf8b8b54b + mwa3988d94_7f82_404f_9b37_67ed1c7c5e29)
   IL2 consumption by Tregs
200. Reaction_200: IFNg [V_T] => (nothing)
   rate = mw5e2f21e2_32ac_434b_a6c1_42cd218207c6 * mwbfc7d051_f5fa_4ae7_8aac_e3389f5ec99d * mwf09ac71b_d714_4cd1_99aa_defabb610f96
   IFNg degradation in tumor
201. Reaction_201: (nothing) => TGFb [V_T]
   rate = mw7f3f1882_c84c_4f07_9455_5dcfbbbb453f * (mw389b2155_6cbf_46ab_945e_c5870d26bd51 - mwe176abc9_a060_4a16_b03e_aad7ed57c7bb) * mwf09ac71b_d714_4cd1_99aa_defabb610f96
   TGFb secretion by PDAC cancer cells
202. Reaction_202: (nothing) => TGFb [V_T]
   rate = mw8d95ba30_547d_48fa_8ce8_dce0ba4736d6 * mw71c997f1_4b7d_45dd_8ffb_fb7357e85d0b
   TGFb secretion from Tregs in tumor
203. Reaction_203: (nothing) => CCL2 [V_T]
   rate = mw8b191304_3826_492d_8d9e_8ba4398d0152 * mwc32fa7e7_85c8_4a5b_b642_bae234fef46b
   CCL2 secretion by MDSCs and cancer cells
204. Reaction_204: CCL2 [V_T] => (nothing)
   rate = mwb185a9fe_6f54_4d48_903a_76d87c4ad59a * mw457f1adc_3822_427e_ae4e_35a962a7739c * mwf09ac71b_d714_4cd1_99aa_defabb610f96
   CCL2 degradation
205. Reaction_205: (nothing) => MDSC [V_T]
   rate = mw97a08c44_c2ec_4588_b8ee_ba183859624b * mwf09ac71b_d714_4cd1_99aa_defabb610f96 * mw457f1adc_3822_427e_ae4e_35a962a7739c / (mw457f1adc_3822_427e_ae4e_35a962a7739c + mwf607d492_b628_4198_9bb2_276cbba89ab8) * (1 + mw182f66cc_5d19_487b_9882_d75b8f6cb019)
   Recruitment of MDSC to tumor (enhanced by IL-6)
206. Reaction_206: MDSC [V_T] => (nothing)
   rate = mw6beaf338_8ff2_4e11_85ff_cfd73cb5a994 * mw383747fc_db9b_4ce7_b918_7b907d7940ac
   MDSC death in the tumor compartment
207. Reaction_207: MDSC [V_T] => (nothing)
   rate = mw93dbcabd_4337_463b_827c_8443c9095413 * mw383747fc_db9b_4ce7_b918_7b907d7940ac * mw5406a964_9b34_4425_9478_1d839f091548 / (mwc32fa7e7_85c8_4a5b_b642_bae234fef46b^2 + mw5406a964_9b34_4425_9478_1d839f091548)
   MDSC death upon tumor eradication
208. Reaction_208: NO [V_T] => (nothing)
   rate = mwf9241c56_5167_4324_a5b4_b11718571bd1 * mw2d96e95c_73fc_4ef7_8ee5_695bc2d2f71f * mwf09ac71b_d714_4cd1_99aa_defabb610f96
   NO degradation
209. Reaction_209: ArgI [V_T] => (nothing)
   rate = mw46eed485_5283_4a1b_8a9b_511ea4968b5a * mwd306ebe5_a12b_43a8_9418_ce720e763033 * mwf09ac71b_d714_4cd1_99aa_defabb610f96
   ArgI degradation
210. Reaction_210: (nothing) => NO [V_T]
   rate = mw324b86aa_9658_4766_ac2c_ab1730063a19 * mw383747fc_db9b_4ce7_b918_7b907d7940ac
   NO secretion from MDSC
211. Reaction_211: (nothing) => ArgI [V_T]
   rate = mw7334ea7b_c461_44fa_a9be_7d478a752667 * mw383747fc_db9b_4ce7_b918_7b907d7940ac
   ArgI secretion from MDSC
212. Reaction_212: (nothing) => VEGF [V_T]
   rate = mw574e8c63_8223_40b8_941c_8578e599b164 * mw265276b1_9d61_40af_8c05_18cdaa4b807e
   Secretion of angiogenic factor by macrophage in tumor
213. Reaction_213: (nothing) => Mac_M1 [V_T]
   rate = mwdb9401f4_e108_49f7_81b3_e68565178896 * mwf09ac71b_d714_4cd1_99aa_defabb610f96 * mw457f1adc_3822_427e_ae4e_35a962a7739c / (mw457f1adc_3822_427e_ae4e_35a962a7739c + mwf607d492_b628_4198_9bb2_276cbba89ab8)
   Recruitment of pro-inflammatory M1 macrophage to tumor
214. Reaction_214: Mac_M1 [V_T] => (nothing)
   rate = mw93dbcabd_4337_463b_827c_8443c9095413 * mw6da546e2_6209_4e0e_ae45_cb1b7fb0399c * mw5406a964_9b34_4425_9478_1d839f091548 / (mwc32fa7e7_85c8_4a5b_b642_bae234fef46b^2 + mw5406a964_9b34_4425_9478_1d839f091548)
   Macrophage death upon tumor eradication
215. Reaction_215: Mac_M2 [V_T] => (nothing)
   rate = mw93dbcabd_4337_463b_827c_8443c9095413 * mw265276b1_9d61_40af_8c05_18cdaa4b807e * mw5406a964_9b34_4425_9478_1d839f091548 / (mwc32fa7e7_85c8_4a5b_b642_bae234fef46b^2 + mw5406a964_9b34_4425_9478_1d839f091548)
   Macrophage death upon tumor eradication
216. Reaction_216: Mac_M1 [V_T] => (nothing)
   rate = mw261950e5_51bc_457c_9f5b_20cb3fbd823f * mw6da546e2_6209_4e0e_ae45_cb1b7fb0399c
   Death of macrophage in tumor
217. Reaction_217: Mac_M2 [V_T] => (nothing)
   rate = mw261950e5_51bc_457c_9f5b_20cb3fbd823f * mw265276b1_9d61_40af_8c05_18cdaa4b807e
   Death of macrophage in tumor
218. Reaction_218: (nothing) => IL12 [V_T]
   rate = mw675265b6_b8ce_44e7_a3d0_4ba375f4aa6c * mwe95f8908_644e_41f0_bc8b_8e3866e059b7
   Secretion of IL-12 by mature cDC1 in the tumor
219. Reaction_219: (nothing) => IL12 [V_T]
   rate = mwbfb8123a_65be_4c93_bee4_2db68152d38f * mw6da546e2_6209_4e0e_ae45_cb1b7fb0399c
   Secretion of IL-12 by macrophage in tumor
220. Reaction_220: IL12 [V_T] => (nothing)
   rate = mwb3d4354a_7567_49ae_97ea_de09a5e3fd33 * mwb6b109c8_6b5b_4bd6_921b_577a9d89dca5 * mwf09ac71b_d714_4cd1_99aa_defabb610f96
   Degradation of IL-12 in tumor
221. Reaction_221: (nothing) => TGFb [V_T]
   rate = mw178aafea_c2b9_41ec_92ff_3e37c652a81c * mw265276b1_9d61_40af_8c05_18cdaa4b807e
   Secretion of TGFb by macrophage in tumor
222. Reaction_222: (nothing) => IL10 [V_T]
   rate = mwfafeb4b4_e780_443f_bc4c_42a097c410a9 * mw265276b1_9d61_40af_8c05_18cdaa4b807e
   Secretion of IL-10 by macrophage in tumor
223. Reaction_223: IL10 [V_T] => (nothing)
   rate = mw54a0315d_8c1e_46ba_80bd_19b1f00c26c0 * mw94d42df1_391d_4e5e_85d6_44c32c805287 * mwf09ac71b_d714_4cd1_99aa_defabb610f96
   Degradation of IL-10 in tumor
224. Reaction_224: Mac_M1 [V_T] => Mac_M2 [V_T]
   rate = mw16dd17ba_cfdf_438f_9d52_51ec64ad039a * mw6da546e2_6209_4e0e_ae45_cb1b7fb0399c * (1 - (1 - mwe176abc9_a060_4a16_b03e_aad7ed57c7bb / (mwe176abc9_a060_4a16_b03e_aad7ed57c7bb + mwe23d6504_044f_4a6e_82dc_b3138cd85e77)) * (1 - mw94d42df1_391d_4e5e_85d6_44c32c805287 / (mw94d42df1_391d_4e5e_85d6_44c32c805287 + mw1d0a5425_448c_41d6_af92_77d327a1c577)) * (1 - mw7e23928c_ca44_4baa_9ff6_a8363aa8a41d))
   M1 to M2 macrophage polarization in tumor (TGF-β, IL-10, IL-6 - OR logic, max rate capped at k_M2_pol)
225. Reaction_225: Mac_M2 [V_T] => Mac_M1 [V_T]
   rate = mw55ef43bd_07e4_421f_8bc8_0be5e39f2a9d * mw265276b1_9d61_40af_8c05_18cdaa4b807e * (1 - (1 - mwb6b109c8_6b5b_4bd6_921b_577a9d89dca5 / (mwb6b109c8_6b5b_4bd6_921b_577a9d89dca5 + mw5cc10257_47fd_49da_bb0b_fa35fde38e81)) * (1 - mwbfc7d051_f5fa_4ae7_8aac_e3389f5ec99d / (mwbfc7d051_f5fa_4ae7_8aac_e3389f5ec99d + mw25f031a3_2697_4c48_8b7c_a454ca1c59f4)))
   M2 to M1 macrophage polarization in tumor (IL-12, IFN-γ - OR logic, max rate capped at k_M1_pol)
226. Reaction_226: (nothing) => PDL1 [syn_M_C]
   rate = mwb6491ea8_0dde_443e_a76f_5741ef6dcec4 * mwbfc7d051_f5fa_4ae7_8aac_e3389f5ec99d / (mwbfc7d051_f5fa_4ae7_8aac_e3389f5ec99d + mwa0c0c057_f366_4f99_b8ca_cbde43cfd6a7) * (1 - mwdebf05ca_7a20_4812_a7d2_a3f14d43f22e / (mw0956df1b_61c2_4f93_981c_266ce3cdebca * mwed5f33d4_0f8b_453c_ab23_049be3d6dd3b / mw12a67de7_31c2_4bd7_97f7_5742b369bcf4))
   Translocation of PDL1 between cell surface and cytoplasm
227. Reaction_227: (nothing) => PDL2 [syn_M_C]
   rate = mwb6491ea8_0dde_443e_a76f_5741ef6dcec4 * mw06759290_aad7_437b_84c7_d7117a24b953 * mwbfc7d051_f5fa_4ae7_8aac_e3389f5ec99d / (mwbfc7d051_f5fa_4ae7_8aac_e3389f5ec99d + mwa0c0c057_f366_4f99_b8ca_cbde43cfd6a7) * (1 - mwef69ff30_1883_4085_ab2f_f209adec7fc3 / (mw0956df1b_61c2_4f93_981c_266ce3cdebca * mwed5f33d4_0f8b_453c_ab23_049be3d6dd3b / mw12a67de7_31c2_4bd7_97f7_5742b369bcf4 * mw06759290_aad7_437b_84c7_d7117a24b953))
   Translocation of PDL2 between cell surface and cytoplasm
228. Reaction_228: (nothing) => PDL1 [syn_M_C]
   rate = mwb5e72562_c08c_4a1a_a13d_3632a6cf2647 * (mw0956df1b_61c2_4f93_981c_266ce3cdebca / mw12a67de7_31c2_4bd7_97f7_5742b369bcf4 - mwdebf05ca_7a20_4812_a7d2_a3f14d43f22e) * mw4d9ec588_afed_4c85_b08d_bf2aa50051f3
   Translocation of PDL1 between cell surface and cytoplasm
229. Reaction_229: (nothing) => PDL2 [syn_M_C]
   rate = mwb5e72562_c08c_4a1a_a13d_3632a6cf2647 * (mw0956df1b_61c2_4f93_981c_266ce3cdebca / mw12a67de7_31c2_4bd7_97f7_5742b369bcf4 * mw06759290_aad7_437b_84c7_d7117a24b953 - mwef69ff30_1883_4085_ab2f_f209adec7fc3) * mw4d9ec588_afed_4c85_b08d_bf2aa50051f3
   Translocation of PDL2 between cell surface and cytoplasm
230. Reaction_230: CD47 [syn_M_C] + SIRPa [syn_M_C] <=> CD47_SIRPa [syn_M_C]
   rate = (mw7653458e_614f_4dae_b2d1_734c30747cee * mw371f78f4_9da6_4175_88cf_02bbbd225558 * mw07d32f5c_ca12_4aea_ab73_86f6e19ed5be - mwd0ad8267_55ee_418c_9bd4_17db9f3df52d * mw77efad6e_c86c_45ac_b85f_576f787f0318) * mw4d9ec588_afed_4c85_b08d_bf2aa50051f3
   binding and unbinding of CD47-SIRPa in synapse
231. Reaction_231: PD1 [syn_M_C] + PDL1 [syn_M_C] <=> PD1_PDL1 [syn_M_C]
   rate = (mw629117cb_e608_44be_bd81_06c41f54f875 * mwaaed8dd3_062b_4a3f_8ae9_ed0d5e5cf2fd * mw09fb8181_003d_45c5_a7e9_07f0b2a9acee - mwf79b6a0a_a7c6_41cd_90bb_795a8825c71b * mwf4bc91a5_4501_4b3e_9291_5aac84d8a741) * mw4d9ec588_afed_4c85_b08d_bf2aa50051f3
   binding and unbinding of PD1 PDL1 in synapse
232. Reaction_232: PD1 [syn_M_C] + PDL2 [syn_M_C] <=> PD1_PDL2 [syn_M_C]
   rate = (mw392397e3_489c_4226_9511_33ee6a76c058 * mwaaed8dd3_062b_4a3f_8ae9_ed0d5e5cf2fd * mw03601d96_ca1a_4505_bc03_f2a6777d7f67 - mw8f472aa8_8b77_403d_a6d1_596598fdab49 * mw6806c0c2_418a_4a82_95d8_9ec5433bcc5e) * mw4d9ec588_afed_4c85_b08d_bf2aa50051f3
   binding and unbinding of PD1 PDL2 in synapse
233. Reaction_233: PD1 [syn_M_C] <=> PD1_aPD1 [syn_M_C]
   rate = (2 * mwa9ceb116_6de7_47e9_b125_fe7911922600 * mwaaed8dd3_062b_4a3f_8ae9_ed0d5e5cf2fd * mwe9d1a9d1_066d_4e7e_bb0b_8f34712e277c / mw7d6b743f_f445_499c_be6e_2507e8979f4b - mwce487545_3747_4eef_947c_0f287f2f772f * mw75444625_ecde_4515_974c_32fcde6ee5e9) * mw4d9ec588_afed_4c85_b08d_bf2aa50051f3
   binding and unbinding of PD1 to aPD1 on macrophage surface in synapse
234. Reaction_234: PD1_aPD1 [syn_M_C] + PD1 [syn_M_C] <=> PD1_aPD1_PD1 [syn_M_C]
   rate = (mw1be2d98d_75f4_4ae6_949a_ccd351f3daae * mwa9ceb116_6de7_47e9_b125_fe7911922600 * mwaaed8dd3_062b_4a3f_8ae9_ed0d5e5cf2fd * mw75444625_ecde_4515_974c_32fcde6ee5e9 - 2 * mwce487545_3747_4eef_947c_0f287f2f772f * mw962266cf_6b47_4a53_98c8_bbb45b2ace0c) * mw4d9ec588_afed_4c85_b08d_bf2aa50051f3
   binding and unbinding of PD1 to PD1-aPD1 on macrophage surface in synapse